Automatic matches of the figure's words to Homo sapiens gene names (unchecked): OSM, STAT3, EEF1A1, OSMR

Caption: Postulated mechanism by which CagA promotes the expression of IL-6 in gastric cancer. CagA dysregulated the gp130/NF-κB/STAT3 pathway by recruiting PKCδ through eEF1A1 in the cytoplasm and increasing the accumulation of p-STAT3 S727 in the nucleus. CagA, cytotoxin-associated gene A; eEF1A1, eukaryotic translation elongation factor 1-alpha 1; PKC, protein kinase C; IL-6, interleukin-6; STAT3, signal transducer and activator of transcription 3; gp130, glycoprotein 130; NF-κB, nuclear factor kappa-B
Paper: CagA orchestrates eEF1A1 and PKCδ to induce interleukin-6 expression in Helicobacter pylori-infected gastric epithelial cells. Shaohan Xu, et al. Gut Pathog. 2020;12:31. PMC7333391, F5
Pathway figure: Postulated mechanism by which CagA promotes the expression of IL-6 in gastric cancer
